SynGO synapse annotation of Eif3l
GO-CAM causal activity model. Organism: Mus musculus.
Rationale: The protein co-purifies with post-synaptic densities in a purification scheme starting from juvenile mouse hippocampus, and is identified by mass spectrometry. - The protein is listed in Sup.Table S12 tab "other fractions". 19/09/2018 Pim - Protein mentioned on row 2975 of Suppl.Table.12. Experimental description: "juvenile mouse hippocampus"

Annotated activities:
1. activity of Eif3l [cell fractionation, mass spectrometry: PMID 25211037]
   occurs in: synapse (part of hippocampal formation) [PMID 25211037]

Gene products: Eif3l